Relations of Homo sapiens AP1S2 in Comparative Toxicogenomics Database, through Pathway Commons
Gene-to-gene relations here were derived automatically, often by joining two papers through a shared chemical. They need not mean that one gene acts on the other.

AP1S2 has its expression controlled by INS [PMID 28628672]; NOG [PMID 27188386].
AP1S2 is affected by (-)-demecolcine [PMID 23649840]; 17beta-estradiol [PMID 16474171]; 17beta-hydroxy-5alpha-androstan-3-one [PMID 29581250]; 2,3,7,8-tetrachlorodibenzodioxine [PMID 11489354, 17101203, 19933214, 32109520, 34747641]; 2-methylcholine [PMID 21179406]; 3-isobutyl-1-methyl-7H-xanthine [PMID 28628672]; 4,4'-sulfonyldiphenol [PMID 28628672]; 5-aza-2'-deoxycytidine [PMID 19194470, 23300844]; CGP 52608 [PMID 28238834]; Vincristine [PMID 23649840]; aflatoxin B1 [PMID 27153756]; all-trans-retinoic acid [PMID 15498508, 21934132, 23724009]; benzo[a]pyrene [PMID 27901495]; benzo[a]pyrene diol epoxide I [PMID 19150397]; bisphenol A [PMID 16474171, 28628672, 32156529]; butanal [PMID 26079696]; cisplatin [PMID 23300844, 27594783]; cyclosporin A [PMID 25562108, 27989131]; cylindrospermopsin [PMID 24921660]; dexamethasone [PMID 28628672]; dorsomorphin [PMID 27188386]; formaldehyde [PMID 23649840]; genistein [PMID 16474171]; indometacin [PMID 28628672]; isobutanol [PMID 29432896].
AP1S2 is affected by methyl methanesulfonate [PMID 23649840]; methylparaben [PMID 31745603]; paracetamol [PMID 21420995, 25458485, 29067470, 33387578]; phenylmercury acetate [PMID 26272509, 27188386]; pioglitazone [PMID 30031879]; polychlorobiphenyl [PMID 16474171]; quercetin [PMID 30152185]; silicon dioxide [PMID 25895662]; tamibarotene [PMID 15498508]; temozolomide [PMID 31758290]; trichostatin A [PMID 24935251, 26272509, 27188386]; tris(2-butoxyethyl) phosphate [PMID 29024780]; valproic acid [PMID 15799026, 23179753, 24935251, 26272509, 27188386, 28001369 and 1 more]; zoledronic acid [PMID 24714768].
AP1S2 is in a complex with RORA.